# Phospholipase C (gene PLC, UniProt Q0TV31, HMDBP12144); also called PLC, Alpha-toxin, Hemolysin, Lecithinase, Phosphatidylcholine cholinephosphohydrolase

Organism: Clostridium perfringens ATCC 13124
EC: 3.1.4.3
Specific function: Bacterial hemolysins are exotoxins that attack blood cell membranes and cause cell rupture. Constitutes an essential virulence factor in gas gangrene. Binds to eukaryotic membranes where it hydrolyzes both phosphatidylcholine and sphingomyelin. The diacylglycerol produced can activate both the arachidonic acid pathway, leading to modulation of the inflammatory response cascade and thrombosis, and protein kinase C, leading to activation of eukaryotic phospholipases and further membrane damage. Acts on human and mouse erythrocytes, but not on rabbit or horse erythrocytes.
Domains: PLAT (PF01477), Zn_dep_PLPC (PF00882)

## Pathways
Biosynthesis of secondary metabolites (map01110); Glycerophospholipid metabolism (map00564); Inositol phosphate metabolism (map00562); Quorum sensing (map02024)

## Associated metabolites
Diacylglycerol

## Gene Ontology
Biological process: pathogenesis; hemolysis in other organism
Cellular component: extracellular region
Molecular function: hydrolase activity; toxin activity; zinc ion binding; phosphatidylcholine phospholipase C activity

## References
PMID 2540749, PMID 2536355, PMID 2536356